Category: Myelin P0 protein
Organism: Homo sapiens
Source: UniProt family, family

Members (4):
- MPZ, MPZL1, MPZL2, MPZL3